Gluconeogenesis in Helicobacter pylori (strain DSM 105292 / G27)

Class: Carbohydrate biosynthesis

Member: Fructose-1,6-bisphosphatase class 1, gene fbp (HPG27_1472), UniProt B5Z9G5, EC 3.1.3.11
  beta-D-fructose 1,6-bisphosphate + H2O = beta-D-fructose 6-phosphate + phosphate [RHEA:11064]
  Cofactors: Mg(2+)
  Location: Cytoplasm
  Evidence for the pathway: by sequence model
Member: Glucose-6-phosphate isomerase, gene pgi (HPG27_1110), UniProt B5Z8G1, EC 5.3.1.9
  alpha-D-glucose 6-phosphate = beta-D-fructose 6-phosphate [RHEA:11816]
  Location: Cytoplasm
  Function: Catalyzes the reversible isomerization of glucose-6-phosphate to fructose-6-phosphate.
  Evidence for the pathway: by sequence model
Member: Triosephosphate isomerase, gene tpiA (HPG27_178), UniProt B5Z9W5, EC 5.3.1.1
  D-glyceraldehyde 3-phosphate = dihydroxyacetone phosphate [RHEA:18585]
  Location: Cytoplasm
  Function: Involved in the gluconeogenesis. Catalyzes stereospecifically the conversion of dihydroxyacetone phosphate (DHAP) to D-glyceraldehyde-3-phosphate (G3P).
  Evidence for the pathway: by sequence model
